# hydroxypyruvate decarboxylase
EC 4.1.1.40
Class: Lyases > Carbon-carbon lyases > Carboxy-lyases
Systematic name: hydroxypyruvate carboxy-lyase (glycolaldehyde-forming)
Also called: hydroxypyruvate carboxy-lyase

Reaction
hydroxypyruvate = glycolaldehyde + CO2

Reactions in KEGG
Hydroxypyruvate <=> Glycolaldehyde + CO2 (R01393)

Substrates
hydroxypyruvate

Products
glycolaldehyde; CO2

Pathways
Glyoxylate and dicarboxylate metabolism (map00630)
Metabolic pathways (map01100)

History
EC 4.1.1.40 created 1972

References
HEDRICK JL and SALLACH HJ. THE NONOXIDATIVE DECARBOXYLATION OF HYDROXYPYRUVATE IN MAMMALIAN SYSTEMS. Arch Biochem Biophys 105:261-9 (1964) PMID:14186730
